Pathway figure: The reverse transcription pathway of HBV
Paper: Base Pairing between cis-Acting Sequences Contributes to Template Switching during Plus-Strand DNA Synthesis in Human Hepatitis B Virus . Eric B. Lewellyn, et al. J Virol. 2007 Jun;81(12):6207-6215. PMC1900078, F1

Caption: The reverse transcription pathway of HBV. (A) The pgRNA (thin black line) is the template for synthesis of minus-strand DNA. pgRNA is greater than genome length, so the termini are redundant (∼110 nt). DR1 and DR2 are 11-nt direct repeat sequences (open boxes), and there are two copies of DR1 due to its location in the terminal redundancy. The stem-loop, ɛ, is indicated. P protein forms a complex with ɛ, and the two are coencapsidated into a newly formed nucleocapsid. DNA synthesis takes place within the nucleocapsid. P protein acts as primer and polymerase to initiate the synthesis of minus-strand DNA. First, the first 3 (or 4) nt are synthesized using the bulge of ɛ as the template. (B) The nascent minus-strand DNA switches template to complementary sequence within DR1, and the synthesis of minus-strand DNA resumes. RNase H activity of P protein degrades the pgRNA as minus-strand DNA is synthesized. (C) The SS DNA intermediate contains a complete minus-strand DNA, and the 5′ portion of the pgRNA is not digested. This short RNA (∼17 nt) serves as the primer for the initiation of plus-strand DNA synthesis. (D) In the major pathway, the RNA primer switches template from DR1 to DR2 in a process termed primer translocation. Plus-strand DNA synthesis initiates from DR2. (E) When the nascent plus-strand DNA has extended to the 5′ end of the minus strand, it switches template from 5′r to 3′r in a process termed circularization. (F) The plus-strand DNA is extended from 3′r to subsequently form the mature RC DNA genome. (G) In the minor pathway, the RNA primer is used to initiate plus-strand DNA synthesis from DR1 in a process termed in situ priming. (H) The mature DL DNA genome results from fully elongated plus-strand DNA primed at DR1.
